Organism: Erwinia tasmaniensis (strain DSM 17950 / CFBP 7177 / CIP 109463 / NCPPB 4357 / Et1/99)

Sub-pathway: D-ribose 5-phosphate from D-ribulose 5-phosphate (non-oxidative stage)
Step 1 of 1: Ribose-5-phosphate isomerase A, gene rpiA (ETA_28080), UniProt B2VF17, EC 5.3.1.6
  aldehydo-D-ribose 5-phosphate = D-ribulose 5-phosphate [RHEA:14657]
  Function: Catalyzes the reversible conversion of ribose-5-phosphate to ribulose 5-phosphate.
  Evidence for the pathway: by sequence model

Sub-pathway: D-ribulose 5-phosphate from D-glucose 6-phosphate (oxidative stage)
Step 2 of 3: 6-phosphogluconolactonase, gene pgl (ETA_22700), UniProt B2VBU3, EC 3.1.1.31
  6-phospho-D-glucono-1,5-lactone + H2O = 6-phospho-D-gluconate + H(+) [RHEA:12556]
  Evidence for the pathway: by sequence model

Pathway: pentose phosphate pathway (carbohydrate degradation) in Erwinia tasmaniensis (strain DSM 17950 / CFBP 7177 / CIP 109463 / NCPPB 4357 / Et1/99).
